RHOT2: pathway-derived functional interactions
Reactome functional interaction network. Organism: Homo sapiens.

RHOT2 is acted on by [catalysis] RAP1GDS1.
RHOT2 is acted on by [expression control] CTCF.
RHOT2 is functionally linked, without direction, to [same complex, shared input] MFN1, MFN2, MYO19, TRAK1, TRAK2.